# The Mycolactone (Mycolactone) Family (TC 8.C.7)

Transporter Classification Database family. Class 8: Accessory Factors Involved in Transport; subclass 8.C: Non-ribosomally synthesized toxins that target channels and carriers.

The Mycolactone (Mycolactone) Family Mycolactone is the exotoxin virulence factor produced by Mycobacterium ulcerans, the pathogen responsible for Buruli ulcer. The skin lesions and immunosuppression that are characteristic of this disease result from the action of mycolactone, which targets the Sec61 complex and inhibits the co-translational translocation of secretory proteins into the endoplasmic reticulum. The effects of mycolactone on the Sec61-dependent biogenesis of different classes of transmembrane proteins (TMP) differ (McKenna et al. 2017). Thus, the effect of mycolactone on TMP biogenesis depends on how the nascent chain initially engages the Sec61 complex. For example, the translocation of TMP lumenal domains, driven by an N-terminal cleavable signal sequence, is efficiently inhibited by mycolactone, but the effect of mycolactone on protein translocation that is driven solely by a non-cleavable signal anchor/transmembrane domain depends on which flanking region is translocated. While translocation of the region N-terminal to a signal anchor/transmembrane domain is refractive to mycolactone, C-terminal translocation is efficiently inhibited. The diversity of Sec61-dependent translocation s illustrated (McKenna et al. 2017).